Organism: Klebsiella aerogenes (Enterobacter aerogenes)

Sub-pathway: (R,R)-butane-2,3-diol from pyruvate
Step 1 of 3: Acetolactate synthase, catabolic, gene budB, UniProt Q09129, EC 2.2.1.6
  2 pyruvate + H(+) = (2S)-2-acetolactate + CO2 [RHEA:25249]
Step 2 of 3: Alpha-acetolactate decarboxylase, gene budA, UniProt P05361, EC 4.1.1.5
  (2S)-2-acetolactate + H(+) = (R)-acetoin + CO2 [RHEA:21580]

Pathway: (R,R)-butane-2,3-diol biosynthesis (polyol metabolism) in Klebsiella aerogenes (Enterobacter aerogenes).
